Text mining of the figure suggests these Homo sapiens genes: IFNAR2, JAK1, TYK2, CRKL

Caption: IFNα-2b signaling via JAK-STAT pathway, adapted from [].
Paper: Human Interferon Alpha-2b: A Therapeutic Protein for Cancer Treatment. Ratih Asmana Ningrum. Scientifica (Cairo). 2014;2014:970315. PMC3967813, F2
Pathway figure: IFNAlpha-2b signaling via JAK-STAT pathway, adapted from []
